CLEC4G (C-type lectin domain family 4, member G)
Signalling relations curated in SPIKE. Organism: Homo sapiens.

Upstream: SPI1 regulates (effect not stated) CLEC4G by transcription regulation [Dominguez-Soto 2009, PMID 19111020]